# Amino-acid acetyltransferase (Acetylglutamate kinase, argB, UniProt B7V5L4)

Organism: Pseudomonas aeruginosa LESB58
EC: 2.7.2.8

## Function
Catalyzes the ATP-dependent phosphorylation of N-acetyl-L-glutamate.